Chaperone protein DnaK (dnaK, b0014, UniProt P0A6Y8)

Organism: Escherichia coli K-12 MG1655
General function: response to heat
Specific function: Plays an essential role in the initiation of phage lambda DNA replication, where it acts in an ATP-dependent fashion with the DnaJ protein to release lambda O and P proteins from the preprimosomal complex. DnaK is also involved in chromosomal DNA replication, possibly through an analogous interaction with the DnaA protein. Also participates actively in the response to hyperosmotic shock.

Gene Ontology:
Function: ADP binding; ATP binding; cellular response to unfolded protein; chaperone cofactor-dependent protein refolding; chaperone mediated protein folding requiring cofactor; cytoplasm; DNA replication; membrane; plasma membrane; protein binding involved in protein folding; protein complex assembly; protein complex disassembly; protein unfolding; response to heat; unfolded protein binding; zinc ion binding